Reaction: acetone-cyanohydrin acetone-lyase (cyanide-forming)
KEGG reaction R01553

Equation
Acetone cyanohydrin <=> Hydrogen cyanide + Acetone

Compounds
Acetone (C00207, C3H6O)
Hydrogen cyanide (C01326, CHN)
Acetone cyanohydrin (C02659, C4H7NO)

Substrate-product pairs
Acetone / Acetone cyanohydrin (RC00546)
Hydrogen cyanide / Acetone cyanohydrin (RC02852)

Pathways
Cyanoamino acid metabolism (map00460)
Metabolic pathways (map01100)
Biosynthesis of secondary metabolites (map01110)

Enzymes
aliphatic (R)-hydroxynitrile lyase (EC 4.1.2.46)
(S)-hydroxynitrile lyase (EC 4.1.2.47)

Orthologs
(S)-hydroxynitrile lyase (HNL, K13033)
aliphatic (R)-hydroxynitrile lyase (K14577)

Cross-references
RHEA: 11935
